Pathway figure: Isolinderalactone Induces Apoptosis, Autophagy, Cell Cycle Arrest and MAPK Activation through ROS–Mediated Signaling in Colorectal Cancer Cell Lines
Paper: Isolinderalactone Induces Apoptosis, Autophagy, Cell Cycle Arrest and MAPK Activation through ROS–Mediated Signaling in Colorectal Cancer Cell Lines. Jith-Shyan Chen, et al. Int J Mol Sci. 2023 Sep;24(18):14246. PMC10532319, F7
Automatic matches of the figure's words to Homo sapiens gene names (unchecked): CDC25C, CCNA2, CDK2, CASP9, CASP3

Caption: The proposed mechanism of ILL–induced apoptosis, cell cycle arrest, autophagy, and ERK activation through the ROS–mediated signaling pathway in CRC cells.
